Relations of Homo sapiens GAD2 in HumanCyc, through Pathway Commons
Pathway Commons derived these pairs by rule from the database's reactions. Any PMIDs belong to those reactions, and may not test the pair.

GAD2 catalyses a step that follows the step catalysed by AADAT [PMID 10673368, 12126930, 18620547]; AASS [PMID 235294, 1169916, 10673368, 10775527]; ALDH4A1 [PMID 3944130, 8621661, 10673368, 22516612]; ASNS [PMID 1924293, 2564390, 2886907, 8088791, 10673368, 14691540 and 2 more]; BCAT1 [PMID 1924293, 6933702, 8088791, 9165094, 10673368, 14691540 and 3 more]; BCAT2 [PMID 6933702, 10673368, 11170829]; CAD [PMID 19472, 1924293, 4684686, 8088791, 8619816, 10673368 and 3 more]; CISD1 [PMID 10673368, 36194135]; CTPS1 [PMID 10673368, 10899599, 14691540, 16179339, 16759710, 16820675 and 1 more]; CTPS2 [PMID 1924293, 8088791, 10673368, 10899599, 14691540, 16179339 and 3 more]; FTCD [PMID 1924293, 7901203, 8088791, 10673368, 10773664, 12815595 and 3 more]; GFPT1 [PMID 1460020, 1924293, 8088791, 10198162, 10673368, 11842094 and 4 more]; GFPT2 [PMID 1460020, 1924293, 8088791, 10198162, 10673368, 11842094 and 4 more]; GGT5 [PMID 9080, 19463, 2573352, 8813074, 10673368, 14691540 and 7 more]; GLS [PMID 10673368, 10719215]; GLS2 [PMID 10673368, 17267261]; GMPS [PMID 1924293, 7706277, 8088791, 8089153, 10673368, 14691540 and 3 more]; GOT1 [PMID 1924293, 2225456, 2241899, 3346220, 6930651, 7113743 and 9 more]; GOT1L1 [PMID 10673368]; GOT2 [PMID 10673368, 17442055, 21998747]; GPT [PMID 1924293, 1931970, 8088791, 10673368, 11863375]; GPT2 [PMID 1924293, 8088791, 10673368, 11863375]; KYAT1 [PMID 1924293, 8088791, 8908429, 10559215, 10673368, 10756023 and 3 more]; KYAT3 [PMID 10673368]; NADSYN1 [PMID 1924293, 8088791, 10673368, 12547821, 14691540, 16759710 and 1 more].
GAD2 catalyses a step that follows the step catalysed by OPLAH [PMID 1924293, 8088791, 9516961, 9751079, 10673368, 14691540 and 3 more]; PFAS [PMID 8110788, 10673368, 14691540, 16759710, 17767149, 18388293]; PPAT [PMID 762062, 1924293, 4348202, 4726295, 8088791, 8106516 and 7 more]; PSAT1 [PMID 10673368, 12633500]; SLC1A1 [PMID 1924293, 7914198, 8088791, 10673368, 11242046, 14530974 and 5 more]; SLC1A2 [PMID 1924293, 7521911, 8088791, 10673368, 11242046, 14530974 and 6 more]; SLC1A3 [PMID 10673368, 11242046, 14691540, 14730707, 16116111, 16759710 and 2 more]; SLC1A6 [PMID 1924293, 8088791, 10673368, 11242046, 14530974, 14691540 and 4 more]; TAT [PMID 6128088, 7999802, 10673368, 14691540, 16602095, 16640556 and 3 more].
GAD2 catalyses a step that precedes the step catalysed by CARNS1 [PMID 10673368, 20097752]; SLC32A1 [PMID 1924293, 8088791, 10673368, 12750892, 14691540, 15383652 and 2 more].